Carbamoyltransferase HypF (hypF, b2712, UniProt P30131)

Organism: Escherichia coli K-12 MG1655
EC: 6.2.-.-
General function: protein maturation
Specific function: Along with HypE, it catalyzes the synthesis of the CN ligands of the active site iron of [NiFe]-hydrogenases using carbamoylphosphate as a substrate. It functions as a carbamoyl transferase using carbamoylphosphate as a substrate and transferring the carboxamido moiety in an ATP-dependent reaction to the thiolate of the C-terminal cysteine of HypE yielding a protein-S-carboxamide.

Gene Ontology
Function: carboxyl- or carbamoyltransferase activity; double-stranded RNA binding; protein carbamoylation; protein maturation; zinc ion binding